LBA1638 regulon
Lactobacillus delbrueckii subsp. bulgaricus ATCC BAA-365, RegPrecise 3

Biological process: Transport
Regulator family: TetR
Regulator locus tag: LBUL_1758
Regulog: LBA1638 - Lactobacillaceae
Regulator type: Transcription factor
Regulation mode: repressor
Size: 2 genes in 1 operons
Method: comparative genomics reconstruction; positions are relative to the first gene's start codon

Regulated operons:
Operon LBA1638-ydgH
  Site: TGTAGATTGAAACCTTCA at -89 (score 5.9)
  LBA1638 (LBUL_1758): Predicted transcriptional regulator, TetR family
  ydgH (LBUL_1757): Predicted drug exporter protein, RND superfamily
